Organism: Drosophila melanogaster

Components:
- rig (Gem-associated protein 5, UniProt Q86BY9)
- Gem3 (DEAD-box RNA helicase gemin3, UniProt Q9V3C4)
- Smn (Survival motor neuron protein, UniProt Q9VV74)
- Gem2 (Gem-associated protein 2, UniProt Q9VVX0)
- Glos (Gem-associated protein 4a, UniProt Q9W4N9)

Evidence: biological system reconstruction evidence based on inference from background scientific knowledge used in manual assertion (ECO:0005547)
References: PMID 30563832

Complex: Survival motor neuron complex, Gem4A variant
Complex Portal accession: CPX-8008

Molecular chaperone that plays a catalyst role in the assembly of small nuclear ribonucleoproteins (snRNPs), the building blocks of the spliceosome, thus playing an important role in the splicing of cellular pre-mRNAs.

Gene Ontology: SMN complex (GO:0032797); spliceosomal snRNP assembly (GO:0000387)